Organism: Mus musculus
Source: TRRUST v2
Content: regulatory links found by sentence-based text mining and checked by hand

Activated targets (2):
- Per1 (period circadian clock 1): PMID 21118894
- Per2 (period circadian clock 2): PMID 21118894

Repressed targets (4):
- Igfbp3 (insulin-like growth factor binding protein 3): PMID 17278996
- Irak1 (interleukin-1 receptor-associated kinase 1): PMID 18989361
- Prodh (proline dehydrogenase): PMID 18989361
- Dlk1 (delta like non-canonical Notch ligand 1): PMID 18989361

Targets, direction not stated (10):
- S100a9 (S100 calcium binding protein A9 (calgranulin B)): PMID 18989361
- Fxyd1 (FXYD domain-containing ion transport regulator 1): PMID 21394759
- Slc2a3 (solute carrier family 2 (facilitated glucose transporter), member 3): PMID 23493374
- Mobp (myelin-associated oligodendrocytic basic protein): PMID 18989361
- Eya2 (EYA transcriptional coactivator and phosphatase 2): PMID 18989361
- Fkbp5 (FK506 binding protein 5): PMID 18989361
- Oprm1 (opioid receptor, mu 1): PMID 20385708
- Plagl1 (pleiomorphic adenoma gene-like 1): PMID 18989361
- Aff1 (AF4/FMR2 family, member 1): PMID 18989361
- Ddc (dopa decarboxylase): PMID 18989361

Transcription factor: Mecp2 (methyl CpG binding protein 2)
